Organism: Homo sapiens
Source: UniProt keyword, keyword

Members (17):
- C6, C8A, C8B, C9, GSDMA, GSDMB, GSDMC, GSDMD, GSDME, MPEG1, PRF1, SAMM50, TOMM40, TOMM40L, VDAC1, VDAC2, VDAC3

Category: Transmembrane beta strand